Organism: Anaeromyxobacter dehalogenans (strain 2CP-C)

Sub-pathway: lipid IV(A) from (3R)-3-hydroxytetradecanoyl-[acyl-carrier-protein] and UDP-N-acetyl-alpha-D-glucosamine
Step 1 of 6: Acyl-[acyl-carrier-protein]--UDP-N-acetylglucosamine O-acyltransferase, gene lpxA (Adeh_1085), UniProt Q2IPX7, EC 2.3.1.129
  a (3R)-hydroxyacyl-[ACP] + UDP-N-acetyl-alpha-D-glucosamine = a UDP-3-O-[(3R)-3-hydroxyacyl]-N-acetyl-alpha-D-glucosamine + holo-[ACP] [RHEA:67812]
  Location: Cytoplasm
  Evidence for the pathway: by sequence model
Step 2 of 6: UDP-3-O-acyl-N-acetylglucosamine deacetylase, gene lpxC (Adeh_0955), UniProt Q2IPK1, EC 3.5.1.108
  a UDP-3-O-[(3R)-3-hydroxyacyl]-N-acetyl-alpha-D-glucosamine + H2O = a UDP-3-O-[(3R)-3-hydroxyacyl]-alpha-D-glucosamine + acetate [RHEA:67816]
  Cofactors: Zn(2+)
  Function: Catalyzes the hydrolysis of UDP-3-O-myristoyl-N-acetylglucosamine to form UDP-3-O-myristoylglucosamine and acetate, the committed step in lipid A biosynthesis.
  Evidence for the pathway: by sequence model
Step 6 of 6: Tetraacyldisaccharide 4'-kinase, gene lpxK (Adeh_2613), UniProt Q2IL55, EC 2.7.1.130
  a lipid A disaccharide + ATP = a lipid IVA + ADP + H(+) [RHEA:67840]
  Evidence for the pathway: by sequence model

Pathway: lipid IV(A) biosynthesis (glycolipid biosynthesis) in Anaeromyxobacter dehalogenans (strain 2CP-C).
